Reaction: 16alpha,17beta-estriol 16-O-(beta-D-glucuronate) [side 1] = 16alpha,17beta-estriol 16-O-(beta-D-glucuronate) [side 2]
Mass and charge balanced. Transport between compartments.

The same reaction in each source database:
- BiGG: 16-Glucuronide-estriol [endoplasmic reticulum] = 16-Glucuronide-estriol [cytosol]
- BiGG: 16-Glucuronide-estriol [model boundary] = 16-Glucuronide-estriol [extracellular]
- VMH: 16-Glucuronide-estriol [extracellular] => 16-Glucuronide-estriol [periplasm]
- VMH: 16-Glucuronide-estriol [cytosol] => 16-Glucuronide-estriol [endoplasmic reticulum]
- VMH: 16-Glucuronide-estriol [extracellular] => 16-Glucuronide-estriol [cytosol]

Names: Glucuronidated compound transport; 16-Glucuronide-estriol exchange

Source identifiers: BiGG ESTRIOLGLCtr, BiGG EX_estriolglc_e, VMH ESTRIOLGLCtex, VMH ESTRIOLGLCtr, VMH estriolup
MetaNetX MNXR97957
